OR5J2: pathway-derived functional interactions
Reactome functional interaction network. Organism: Homo sapiens.

OR5J2 is acted on by [activation] REEP1.
OR5J2 is functionally linked, without direction, to [same complex, shared input] RTP1, RTP2.